Diazinon: biotransformation pathway (enviPath, EAWAG-SOIL)

The route of degradation of diazinon in laboratory under aerobic conditions was assessed in various soil types: sandy loam, humic sandy, loam, loamy sand, clay loam and silt loam. Degradation of diazinon occurs via the oxidation of the phosphorothioate ester of the parent molecule to G 27550 (2-isopropyl-4-methyl-6-hydroxypyrimidine) with further oxidation of the isopropyl moiety to the minor metabolite GS 31144 (2-(1-hydroxy-1-methyl)-ethyl-4-methyl-6- hydroxypyrimidine). Mineralisation to carbon dioxide is likely to proceed via G 27550 and GS31144 (as observed by the lag phase in the production of the carbon dioxide) rather than from direct mineralisation of diazinon. The principal metabolite, G 27550 accounted for a maximum of 81.8% AR after 21 days incubation (20oC, 60%FC) and decresed to 0.8% AR by the end of the incubation (day 119). The minor metabolite, GS 31144, was also detected at very low levels, representing a maximum of 3.0% AR. The major degradation product was carbon dioxide, representing a maximum of 85.6% AR in one sample (119 days incubation). Organic volatile radioactivity accounted for <1% AR in the microbial viable soils (7.8% in the sterile soils) and was characterised as being unchanged diazinon. The evolution of volatile radioactivity was rapid following an initial lag phase. The rate of degradation of diazinon was also investigated under aerobic conditions with first-order DT50 values ranging from 8 to 23 days at 20oC and DT90 values ranging from 22 to 75 days at the same temperatures. DT50 and DT90 values obtained for the incubation at the lower moisture content were 8 and 44 days respectively and mineralisation to carbon dioxide was considerably lower. This result indicated that the moisture content of the soil is an important variable in the rate of aerobic degradation of diazinon. A slower decline was observed in incubations conducted at 10oC and using sterile soil (DT50 values of 12 and 118 days respectively). These results and the fact that diazinon is hydrolytically stable at neutral pH values demonstrates that degradation of diazinon in soil is mainly via a biotic mechanism. Therefore, lower temperatures and drier conditions both reduce biological activity and thus effect the rate of mineralisation.